Signaling pathways of interest in the peripheral and central nociceptive pathway
Age‐related molecular changes in the lumbar dorsal root ganglia of mice: Signs of sensitization, and inflammatory response. Kathleen Vincent, et al. JOR Spine. 2020 Dec;3(4):e1124. PMC7770202, F1

Signaling pathways of interest in the peripheral and central nociceptive pathway. Tissues innervated by the DRGs release proinflammatory mediators and neurotrophic factors, which act on their receptors on nerve endings and stimulate the NFκB response in DRGs. Damage to axons through compression or injury in age‐related degenerative diseases including intervertebral disc degeneration stimulates the expression of nerve injury markers and cell stress, such as, ATF3 and NPY. In response to damage or inflammation DRGs can dynamically regulate expression of cold and heat sensing ion channels, TRPA1 and TRPV1, and nociceptive neuropeptides, CALCA and TAC1. Nociceptive neuropeptides are released into the dorsal horn in the spinal cord where they act on their receptors RAMP1 and TACR1 to regulate expression in spinal nociceptive neurons

Automatic matches of the figure's words to Homo sapiens gene names (unchecked): TRPA1, TRPV1, ATF3, NPY, CALCA, TAC1, NFKB1, RELA, BDNF, NGF, MT-CO2, IL1B, RAMP1, TACR1
